Type: synthetic organic

Targets:
A2A receptor [ADORA2A] (agonist, full agonist; pKi 5.4; human; PMID 9459566)
A3 receptor [ADORA3] (agonist, full agonist; pKi 7.7; human; PMID 9459566, 10779381)

Ligand: AB-MECA